Hierarchy: Peptidases and Inhibitors (part 1 of 2)
KEGG BRITE hierarchy ko01002

Aspartic peptidases:
Family A1: pepsin family
  K06002 PGA; pepsin A [EC:3.4.23.1]
  K01377 PGC; gastricsin [EC:3.4.23.3]
  K04521 BACE1; beta-site APP-cleaving enzyme 1 (memapsin 2) [EC:3.4.23.46]
  K07747 BACE2; beta-site APP-cleaving enzyme 2 (memapsin 1) [EC:3.4.23.45]
  K01378 CYM; chymosin [EC:3.4.23.4]
  K01380 REN; renin [EC:3.4.23.15]
  K01379 CTSD; cathepsin D [EC:3.4.23.5]
  K01382 CTSE; cathepsin E [EC:3.4.23.34]
  K28651 ASPA, PEPA; penicillopepsin [EC:3.4.23.20]
  K29342 RNAP; rhizopuspepsin [EC:3.4.23.21]
  K01386 E3.4.23.23; mucorpepsin [EC:3.4.23.23]
  K06005 SAP; candidapepsin [EC:3.4.23.24]
  K01383 BAR1; barrierpepsin [EC:3.4.23.35]
  K06004 E3.4.23.18; aspergillopepsin I [EC:3.4.23.18]
  K20737 EAPA; endothiapepsin [EC:3.4.23.22]
  K01381 PEP4; saccharopepsin [EC:3.4.23.25]
  K28941 E3.4.23.29; polyporopepsin [EC:3.4.23.29]
  K08245 E3.4.23.40; phytepsin [EC:3.4.23.40]
  K06007 PMI; plasmepsin I [EC:3.4.23.38]
  K06008 PMII, PMIII, PMIV; plasmepsin II/III/IV [EC:3.4.23.39]
  K28618 PMV; plasmepsin V [EC:3.4.23.-]
  K28616 PMIX, PMX; plasmepsin IX/X [EC:3.4.23.-]
  K06009 YPS1_2; yapsin 1/2 [EC:3.4.23.41]
  K08565 NAPSA; napsin-A [EC:3.4.23.-]
  K28653 ASP1; aspartic protease 1 [EC:3.4.23.-]
  K28650 PEPA; aspergillopepsin A-like aspartic endopeptidase [EC:3.4.23.-]
  K28617 OPSB; aspartic-type endopeptidase [EC:3.4.23.-]
  K22683 APF2, CDR1, ASPG, PCS1, AED, UND; aspartyl protease family protein [EC:3.4.23.-]
Family A2: retropepsin family
  K22599 PR; HIV protease [EC:3.4.23.16 3.4.23.47]
  K25054 PR; HTLV-1 protease [EC:3.4.23.-]
Family A5: thermopsin family
  K01385 E3.4.23.42; thermopsin [EC:3.4.23.42]
Family A8: signal peptidase II family
  K03101 lspA; signal peptidase II [EC:3.4.23.36]
Family A22: presenilin family
  K04505 PSEN1, PS1; presenilin 1 [EC:3.4.23.-]
  K04522 PSEN2, PS2; presenilin 2 [EC:3.4.23.-]
  K09595 HM13; minor histocompatibility antigen H13 [EC:3.4.23.-]
  K09596 SPPL2A; signal peptide peptidase-like 2A [EC:3.4.23.-]
  K09597 SPPL2B; signal peptide peptidase-like 2B [EC:3.4.23.-]
  K14212 SPPL2C, IMP5; signal peptide peptidase-like 2C [EC:3.4.23.-]
  K09598 SPPL3; signal peptide peptidase-like 3 [EC:3.4.23.-]
  K28485 psh1; intramembrane aspartyl peptidase
Family A24: type IV prepilin peptidase family
  K02654 pilD, pppA; leader peptidase (prepilin peptidase) / N-methyltransferase [EC:3.4.23.43 2.1.1.-]
  K02464 gspO; general secretion pathway protein O [EC:3.4.23.43 2.1.1.-]
  K10966 tcpJ; toxin coregulated pilus biosynthesis protein J [EC:3.4.23.43 2.1.1.-]
  K02506 hofD, hopD; leader peptidase HopD [EC:3.4.23.43]
  K02278 cpaA, tadV; prepilin peptidase CpaA [EC:3.4.23.43]
  K07991 flaK; archaeal preflagellin peptidase FlaK [EC:3.4.23.52]
Family A25: gpr protease family
  K06012 gpr; spore protease [EC:3.4.24.78]
Family A26: omptin family
  K01355 ompT; omptin [EC:3.4.23.49]
  K08566 pla; plasminogen activator [EC:3.4.23.48]
  K08477 pgtE; outer membrane protease E [EC:3.4.21.-]
  K13520 icsP, sopA; outer membrane protease [EC:3.4.23.-]
Family A28
  K11885 DDI; DNA damage-inducible protein [EC:3.4.23.-]
  K13215 NRIP2; nuclear receptor-interacting protein 2
  K28736 NRIP3; nuclear receptor-interacting protein 3
  K24552 ASPRV1; retroviral-like aspartic protease 1 [EC:3.4.23.-]
Family A31: HybD endopeptidase family
  K03605 hyaD, hybD; hydrogenase maturation protease [EC:3.4.23.-]
  K08315 hycI; hydrogenase 3 maturation protease [EC:3.4.23.51]
Family A36
  K06383 spoIIGA; stage II sporulation protein GA (sporulation sigma-E factor processing peptidase) [EC:3.4.23.-]

Cysteine peptidases:
Family C1: papain family
  K06000 E3.4.22.2; papain [EC:3.4.22.2]
  K20738 E3.4.22.6; chymopapain [EC:3.4.22.6]
  K20739 E3.4.22.30; caricain [EC:3.4.22.30]
  K20740 PPIV; glycyl endopeptidase [EC:3.4.22.25]
  K29078 E3.4.22.14; actinidain [EC:3.4.22.14]
  K01363 CTSB; cathepsin B [EC:3.4.22.1]
  K01275 CTSC; cathepsin C [EC:3.4.14.1]
  K01373 CTSF; cathepsin F [EC:3.4.22.41]
  K01366 CTSH; cathepsin H [EC:3.4.22.16]
  K01371 CTSK; cathepsin K [EC:3.4.22.38]
  K01365 CTSL; cathepsin L [EC:3.4.22.15]
  K09600 CTSM; cathepsin M [EC:3.4.22.-]
  K01374 CTSO; cathepsin O [EC:3.4.22.42]
  K09599 CTSP; cathepsin P [EC:3.4.22.-]
  K24378 CTSQ; cathepsin Q [EC:3.4.22.-]
  K09601 CTSR; cathepsin R [EC:3.4.22.-]
  K01368 CTSS; cathepsin S [EC:3.4.22.27]
  K01375 CTSL2, CTSV; cathepsin V [EC:3.4.22.43]
  K08569 CTSW; cathepsin W [EC:3.4.22.-]
  K08568 CTSZ; cathepsin X [EC:3.4.18.1]
  K28737 CTS7; cathepsin 7 [EC:3.4.22.-]
  K24379 CTS8; cathepsin 8 [EC:3.4.22.-]
  K25899 GCP1, RDL1; germination-specific cysteine protease 1 [EC:3.4.22.-]
  K08570 EHCP; histolysain [EC:3.4.22.35]
  K13441 RCR3; cysteine protease
  K25900 RD21; cysteine proteinase RD21 [EC:3.4.22.-]
  K16290 XCP; xylem cysteine proteinase [EC:3.4.22.-]
  K28776 CTSK1, CFAD; cathepsin like protein
  K29071 DERF1; peptidase 1 [EC:3.4.22.65]
  K08571 E3.4.22.51; cruzipain [EC:3.4.22.51]
  K13538 CPA; cysteine peptidase A [EC:3.4.22.-]
  K13537 CPB; cysteine peptidase B [EC:3.4.22.-]
  K08572 CPC; cysteine peptidase C [EC:3.4.22.-]
  K29006 FP; falcipain [EC:3.4.22.-]
  K20741 VCATH; Baculoviridae V-cath endopeptidase [EC:3.4.22.50]
  K24271 Testin; testin-2
  K29015 SAG12; senescence-specific cysteine protease [EC:3.4.22.-]
  K16292 CEP, CYSEP; KDEL-tailed cysteine endopeptidase [EC:3.4.22.-]
  K29016 XBCP3; papain-like cysteine peptidase [EC:3.4.22.-]
  K29017 THI; cysteine proteinase superfamily protein
  K01372 BLMH, pepC; bleomycin hydrolase [EC:3.4.22.40]
Family C2: calpain family
  K01367 CAPN1; calpain-1 [EC:3.4.22.52]
  K03853 CAPN2; calpain-2 [EC:3.4.22.53]
  K08573 CAPN3; calpain-3 [EC:3.4.22.54]
  K08574 CAPN5; calpain-5 [EC:3.4.22.-]
  K08575 CAPN6; calpain-6 [EC:3.4.22.-]
  K08576 CAPN7; calpain-7 [EC:3.4.22.-]
  K08577 CAPN8; calpain-8 [EC:3.4.22.-]
  K08578 CAPN9; calpain-9 [EC:3.4.22.-]
  K08579 CAPN10; calpain-10 [EC:3.4.22.-]
  K08580 CAPN11; calpain-11 [EC:3.4.22.-]
  K04740 CAPN12; calpain-12 [EC:3.4.22.-]
  K08581 CAPN13; calpain-13 [EC:3.4.22.-]
  K13442 CAPN14; calpain-14 [EC:3.4.22.-]
  K08582 CAPN15; calpain-15 [EC:3.4.22.-]
  K08583 CAPNS1, CAPN4; calpain, small subunit 1
  K08584 CAPNS2; calpain, small subunit 2
  K08585 CAPNN; calpain, invertebrate [EC:3.4.22.-]
  K25378 DEK1; calpain-type cysteine protease DEK1 [EC:3.4.22.-]
  K08586 tpr; thiol protease [EC:3.4.22.-]
Family C3: picornain family
  K25299 3C; Enterovirus protease 3C [EC:3.4.22.28]
  K25922 3C; Hepatitis A virus protease 3C [EC:3.4.22.28]
  K25293 2A; Enterovirus protease 2A [EC:3.4.22.29]
Family C4: NIa protease family
  K26801 NIa-pro; Potyvirus nuclear-inclusion-a endopeptidase [EC:3.4.22.44]
Family C5
  K26012 L3; Adenoviridae endopeptidase [EC:3.4.22.39]
Family C9
  K25923 nsP2; Alphavirus protease nsP2 [EC:3.4.22.-]
Family C10: streptopain family
  K01364 speB; streptopain [EC:3.4.22.10]
Family C11: clostripain family
  K08587 cloSI; clostripain [EC:3.4.22.8]
Family C12: ubiquitin C-terminal hydrolase family
  K05611 UCHL1; ubiquitin carboxyl-terminal hydrolase L1 [EC:3.4.19.12]
  K05609 UCHL3, YUH1; ubiquitin carboxyl-terminal hydrolase L3 [EC:3.4.19.12]
  K08588 BAP1, UCHL2; ubiquitin carboxyl-terminal hydrolase BAP1 [EC:3.4.19.12]
  K05610 UCHL5, UCH37; ubiquitin carboxyl-terminal hydrolase L5 [EC:3.4.19.12]
Family C13: legumain family
  K01369 LGMN; legumain [EC:3.4.22.34]
Family C14: caspase family
  K01370 CASP1; caspase 1 [EC:3.4.22.36]
  K02186 CASP2; caspase 2 [EC:3.4.22.55]
  K02187 CASP3; caspase 3 [EC:3.4.22.56]
  K04394 CASP4, CASP11; caspase 4 [EC:3.4.22.57 3.4.22.64]
  K04395 CASP5; caspase 5 [EC:3.4.22.58]
  K04396 CASP6; caspase 6 [EC:3.4.22.59]
  K04397 CASP7; caspase 7 [EC:3.4.22.60]
  K04398 CASP8; caspase 8 [EC:3.4.22.61]
  K04399 CASP9; caspase 9 [EC:3.4.22.62]
  K04400 CASP10; caspase 10 [EC:3.4.22.63]
  K04741 CASP12; caspase 12 [EC:3.4.22.-]
  K04401 CASP14; caspase 14 [EC:3.4.22.-]
  K13521 CASP15; caspase 15
  K20106 CED-3; cell death protein 3
  K20008 DCP1; death caspase-1 [EC:3.4.22.-]
  K20009 DRONC; caspase Dronc [EC:3.4.22.-]
  K20010 STRICA; Ser/Thr-rich caspase [EC:3.4.22.-]
  K04489 CASP3A; caspase 3A [EC:3.4.22.-]
  K07369 MALT1; mucosa-associated lymphoid tissue lymphoma translocation protein 1 [EC:3.4.22.-]
  K22684 MCA; metacaspase [EC:3.4.22.-]
  K04724 CFLAR, FLIP; CASP8 and FADD-like apoptosis regulator
Family C15: pyroglutamyl peptidase I family
  K01304 PGPEP1, pcp; pyroglutamyl-peptidase [EC:3.4.19.3]
  K28832 PGPEP1L; pyroglutamyl-peptidase 1-like protein [EC:3.4.19.-]
Family C16
  K25013 nsp3; SARS coronavirus non-structural protein 3 [EC:3.4.19.12]
  K25924 nsP3; Alphacoronavirus papain-like proteinase 1/2 [EC:3.4.19.12 3.4.22.-]
Family C19: ubiquitin-specific protease family
  K11832 USP1; ubiquitin carboxyl-terminal hydrolase 1 [EC:3.4.19.12]
  K11833 USP2; ubiquitin carboxyl-terminal hydrolase 2 [EC:3.4.19.12]
  K11986 USP3; ubiquitin carboxyl-terminal hydrolase 3 [EC:3.4.19.12]
  K11835 USP4_11, UBP12; ubiquitin carboxyl-terminal hydrolase 4/11 [EC:3.4.19.12]
  K11836 USP5_13, UBP14; ubiquitin carboxyl-terminal hydrolase 5/13 [EC:3.4.19.12]
  K11837 USP6_32; ubiquitin carboxyl-terminal hydrolase 6/32 [EC:3.4.19.12]
  K11838 USP7, UBP15; ubiquitin carboxyl-terminal hydrolase 7 [EC:3.4.19.12]
  K11839 USP8, UBP5; ubiquitin carboxyl-terminal hydrolase 8 [EC:3.4.19.12]
  K11840 USP9_24; ubiquitin carboxyl-terminal hydrolase 9/24 [EC:3.4.19.12]
  K11841 USP10, UBP3; ubiquitin carboxyl-terminal hydrolase 10 [EC:3.4.19.12]
  K11842 USP12_46; ubiquitin carboxyl-terminal hydrolase 12/46 [EC:3.4.19.12]
  K11843 USP14, UBP6; ubiquitin carboxyl-terminal hydrolase 14 [EC:3.4.19.12]
  K21343 USP15; ubiquitin carboxyl-terminal hydrolase 15 [EC:3.4.19.12]
  K11844 USP16_45; ubiquitin carboxyl-terminal hydrolase 16/45 [EC:3.4.19.12]
  K11845 USP17, DUB3; ubiquitin carboxyl-terminal hydrolase 17 [EC:3.4.19.12]
  K11846 USP18_41; ubiquitin carboxyl-terminal hydrolase 18/41 [EC:3.4.19.12]
  K11847 USP19; ubiquitin carboxyl-terminal hydrolase 19 [EC:3.4.19.12]
  K11848 USP20_33; ubiquitin carboxyl-terminal hydrolase 20/33 [EC:3.4.19.12]
  K21634 USP21; ubiquitin carboxyl-terminal hydrolase 21 [EC:3.4.19.12]
  K11366 USP22_27_51, UBP8; ubiquitin carboxyl-terminal hydrolase 22/27/51 [EC:3.4.19.12]
  K11849 USP25; ubiquitin carboxyl-terminal hydrolase 25 [EC:3.4.19.12]
  K11850 USP26_29_37; ubiquitin carboxyl-terminal hydrolase 26/29/37 [EC:3.4.19.12]
  K21122 USP28; ubiquitin carboxyl-terminal hydrolase 28 [EC:3.4.19.12]
  K11851 USP30; ubiquitin carboxyl-terminal hydrolase 30 [EC:3.4.19.12]
  K11852 USP31; ubiquitin carboxyl-terminal hydrolase 31 [EC:3.4.19.12]
  K11853 USP34; ubiquitin carboxyl-terminal hydrolase 34 [EC:3.4.19.12]
  K11854 USP35_38; ubiquitin carboxyl-terminal hydrolase 35/38 [EC:3.4.19.12]
  K11855 USP36_42; ubiquitin carboxyl-terminal hydrolase 36/42 [EC:3.4.19.12]
  K11869 USP40; ubiquitin carboxyl-terminal hydrolase 40 [EC:3.4.19.12]
  K11856 USP43; ubiquitin carboxyl-terminal hydrolase 43 [EC:3.4.19.12]
  K11834 USP44_49; ubiquitin carboxyl-terminal hydrolase 44/49 [EC:3.4.19.12]
  K11857 USP47; ubiquitin carboxyl-terminal hydrolase 47 [EC:3.4.19.12]
  K11858 USP48; ubiquitin carboxyl-terminal hydrolase 48 [EC:3.4.19.12]
  K28833 USP50; ubiquitin carboxyl-terminal hydrolase 50 [EC:3.4.19.12]
  K27920 USP54; ubiquitin carboxyl-terminal hydrolase 54 [EC:3.4.19.12]
  K11870 UBP1; ubiquitin carboxyl-terminal hydrolase 1 [EC:3.4.19.12]
  K11871 UBP7_11; ubiquitin carboxyl-terminal hydrolase 7/11 [EC:3.4.19.12]
  K11872 UBP9_13; ubiquitin carboxyl-terminal hydrolase 9/13 [EC:3.4.19.12]
  K11873 UBP10; ubiquitin carboxyl-terminal hydrolase 10 [EC:3.4.19.12]
  K11874 UBP16; ubiquitin carboxyl-terminal hydrolase 16 [EC:3.4.19.12]
Family C25: gingipain family
  K08589 rgpA_B; gingipain R [EC:3.4.22.37]
  K19237 kgp; gingipain K [EC:3.4.22.47]
Family C26: gamma-glutamyl hydrolase family
  K01307 GGH; gamma-glutamyl hydrolase [EC:3.4.19.9]
  K01951 guaA, GMPS; GMP synthase (glutamine-hydrolysing) [EC:6.3.5.2]
  K01948 CPS1; carbamoyl-phosphate synthase (ammonia) [EC:6.3.4.16]
  K11540 CAD; carbamoyl-phosphate synthase / aspartate carbamoyltransferase / dihydroorotase [EC:6.3.5.5 2.1.3.2 3.5.2.3]
  K09473 puuD; gamma-glutamyl-gamma-aminobutyrate hydrolase [EC:3.5.1.94]
  K23150 E3.5.1.129; N5-(cytidine 5'-diphosphoramidyl)-L-glutamine hydrolase [EC:3.5.1.129]
  K07010 K07010; putative glutamine amidotransferase
Family C27
  K25925 p150; Rubella virus protease/methyltransferase p150 [EC:3.4.22.-]
Family C30
  K25015 nsp5; SARS coronavirus 3C-like proteinase [EC:3.4.22.69]
  K25926 nsp5; Alphacoronavirus 3C-like proteinase [EC:3.4.22.-]
Family C37
  K25325 NS6; Norovirus 3C-like protease [EC:3.4.22.66]
Family C39
  K12292 comA; ATP-binding cassette, subfamily C, bacterial, competence factor transporting protein [EC:3.4.22.-]
  K20344 blpA, lagD; ATP-binding cassette, subfamily C, bacteriocin exporter
  K13409 cvaB, mchF, raxB; ATP-binding cassette, subfamily B, bacterial CvaB/MchF/RaxB
Family C40
  K19223 lytF, cwlE; peptidoglycan DL-endopeptidase LytF [EC:3.4.-.-]
  K19224 lytE, cwlF; peptidoglycan DL-endopeptidase LytE [EC:3.4.-.-]
  K13694 mepS, spr; murein DD-endopeptidase / murein LD-carboxypeptidase [EC:3.4.-.- 3.4.17.13]
  K19220 cwlS; peptidoglycan DL-endopeptidase CwlS [EC:3.4.-.-]
  K21471 cwlO; peptidoglycan DL-endopeptidase CwlO [EC:3.4.-.-]
  K20742 ykfC; gamma-D-glutamyl-L-lysine dipeptidyl-peptidase [EC:3.4.14.13]
  K21473 ripA; peptidoglycan DL-endopeptidase RipA [EC:3.4.-.-]
  K21474 ripB; peptidoglycan DL-endopeptidase RipB [EC:3.4.-.-]
  K19303 mepH; murein DD-endopeptidase [EC:3.4.-.-]
  K13695 nlpC; probable lipoprotein NlpC
Family C44
  K00764 purF, PPAT; amidophosphoribosyltransferase [EC:2.4.2.14]
  K00265 gltB; glutamate synthase (NADPH) large chain [EC:1.4.1.13]
  K00284 GLU, gltS; glutamate synthase (ferredoxin) [EC:1.4.7.1]
  K00820 glmS, GFPT; glutamine---fructose-6-phosphate transaminase (isomerizing) [EC:2.6.1.16]
  K01953 asnB, ASNS; asparagine synthase (glutamine-hydrolysing) [EC:6.3.5.4]
Family C45
  K10852 PENDE; isopenicillin-N N-acyltransferase [EC:2.3.1.164]
  K19200 IAL; isopenicillin-N N-acyltransferase like protein
  K28051 T, TAN; beta-alanyl-dopamine/carcinine hydrolase [EC:3.5.1.-]
Family C46: hedgehog family
  K06224 HH; hedgehog
  K11988 SHH; sonic hedgehog
  K11989 IHH; indian hedgehog
  K11990 DHH; desert hedgehog
Family C47: staphopain family
  K08258 sspB2, sspP, scpA; staphopain A [EC:3.4.22.48]
  K13715 sspB; staphopain B [EC:3.4.22.-]
Family C48: Ulp1 endopeptidase family
  K08592 SENP1; sentrin-specific protease 1 [EC:3.4.22.68]
  K03345 SENP2, AXAM2; sentrin-specific protease 2 (axin associating molecule) [EC:3.4.22.68]
  K08593 SENP3; sentrin-specific protease 3 [EC:3.4.22.68]
  K08594 SENP5; sentrin-specific protease 5 [EC:3.4.22.68]
  K08595 SENP6; sentrin-specific protease 6 [EC:3.4.22.68]
  K08596 SENP7; sentrin-specific protease 7 [EC:3.4.22.68]
  K08597 SENP8, NEDP1, DEN1; sentrin-specific protease 8 [EC:3.4.22.68]
Family C50: separase family
  K02365 ESP1; separase [EC:3.4.22.49]
Family C54: Aut2 peptidase family
  K08342 ATG4; cysteine protease ATG4 [EC:3.4.22.-]
Family C55: YopJ protease family
  K08598 yopJ; YopJ protease family
Family C56: PfpI endopeptidase family
  K26818 pfpI; archaeal arginyl aminopeptidase [EC:3.4.11.27]
  K05687 PARK7; protein DJ-1 [EC:3.5.1.124]
  K05523 hchA; D-lactate dehydratase / protein deglycase [EC:4.2.1.130 3.5.1.124]
  K05520 yhbO; deglycase [EC:3.5.1.124]
  K29343 yraA, yfkM; peptidase C56 family protein [EC:3.2.-.-]
  K18881 DJ1D; D-lactate dehydratase [EC:4.2.1.130]
  K03152 thiJ; protein deglycase [EC:3.5.1.124]
  K18199 inhA; cyclohexyl-isocyanide hydratase [EC:4.2.1.103]
Family C57: vaccinia virus I7 peptidase family
  K25927 I7L; Poxviridae core protease I7 [EC:3.4.22.-]
Family C58
  K08599 yopT; YopT peptidase [EC:3.4.22.-]
  K26083 ibpA, pfhB2; protein adenylyltransferase / cysteine protease [EC:2.7.7.108 3.4.22.-]
  K13440 avrPphB; cysteine protease avirulence protein AvrPphB [EC:3.4.22.-]
Family C59
  K24041 yxeI; penicillin V amidase [EC:3.5.1.11]
  K01442 cbh, bsh; choloylglycine hydrolase [EC:3.5.1.24]
Family C60
  K07284 srtA; sortase A [EC:3.4.22.70]
  K08600 srtB; sortase B [EC:3.4.22.71]
  K24447 artA; archaeosortase A [EC:3.4.22.-]
Family C63
  K26423 S273R; Asfivirus cysteine protease S273R [EC:3.4.22.-]
Family C64
  K11860 OTUD7A_B; OTU domain-containing protein 7 [EC:3.4.19.12]
  K11859 TNFAIP3, A20, OTUD7C; tumor necrosis factor, alpha-induced protein 3 [EC:3.4.19.12]
  K11862 ZRANB1, TRABID; ubiquitin thioesterase ZRANB1 [EC:3.4.19.12]
  K11861 VCPIP1, VCIP135; deubiquitinating protein VCIP135 [EC:3.4.19.12]
Family C65
  K09602 OTUB1; ubiquitin thioesterase protein OTUB1 [EC:3.4.19.12]
  K09603 OTUB2; ubiquitin thioesterase protein OTUB2 [EC:3.4.19.12]
Family C67
  K08601 CYLD, USLP2; ubiquitin carboxyl-terminal hydrolase CYLD [EC:3.4.19.12]
Family C69
  K08659 pepDA, pepDB; dipeptidase [EC:3.4.-.-]
  K14358 SCRN; secernin
Family C70
  K13439 avrRpt2; cysteine protease avirulence protein AvrRpt2 [EC:3.4.22.-]
Family C75
  K07813 agrB; accessory gene regulator B
Family C76
  K21075 UL36, UL48; Herpesviridae large tegument protein deneddylase [EC:3.4.19.12 3.4.22.-]
Family C78
  K24154 UFSP1; Ufm1-specific protease 1
  K01376 UFSP2; Ufm1-specific protease 2 [EC:3.4.22.-]
Family C79
  K18015 elaD, sseL; deubiquitinase [EC:3.4.22.-]
Family C82
  K19236 ldtA_B_C_E, erfK; L,D-transpeptidase
  K21470 ldtD; L,D-transpeptidase
  K28919 dpaA; peptidoglycan meso-diaminopimelic acid protein amidase A [EC:3.4.-.-]
Family C83
  K25587 E3.4.17.25; glutathione-S-conjugate glycine hydrolase [EC:3.4.17.25]
Family C85
  K13716 OTUD1; OTU domain-containing protein 1 [EC:3.4.19.12]
  K13717 OTUD3; OTU domain-containing protein 3 [EC:3.4.19.12]
  K13718 OTUD4; OTU domain-containing protein 4 [EC:3.4.19.12]
  K12655 OTUD5, DUBA; OTU domain-containing protein 5 [EC:3.4.19.12]
Family C86
  K11863 ATXN3, MJD; ataxin-3 [EC:3.4.22.-]
  K15235 JOSD; josephin [EC:3.4.19.12]
Family C88
  K13719 OTU1, YOD1; ubiquitin thioesterase OTU1 [EC:3.1.2.-]
Family C89
  K12348 ASAH1; acid ceramidase [EC:3.5.1.23]
  K13720 NAAA; N-(long-chain-acyl)ethanolamine deacylase [EC:3.5.1.60]
Family C97
  K22762 DESI1, PPPDE2; desumoylating isopeptidase 1 [EC:3.4.-.-]
  K22763 DESI2, PPPDE1; deubiquitinase DESI2 [EC:3.4.19.12]
Family C98
  K23008 USPL1; SUMO-specific isopeptidase USPL1 [EC:3.4.22.-]
Family C108
  K07584 prp; ribosomal processing cysteine protease Prp [EC:3.4.22.-]
Family C110
  K24456 KY; kyphoscoliosis peptidase [EC:3.4.-.-]

Glutamic peptidases:
Family G1
  K20743 SGP; scytalidopepsin B [EC:3.4.23.32 3.4.26.2]
Family G4
  K25185 TRABD2; metalloprotease TIKI [EC:3.4.-.-]
Family G5: prenyl protease 2 family
  K08658 RCE1, FACE2; intramembrane prenyl-peptidase [EC:3.4.26.1]
  K07052 K07052; CAAX protease family protein

Metallo peptidases:
Family M1
  K11140 ANPEP, CD13; aminopeptidase N [EC:3.4.11.2]
  K11141 ENPEP, CD249; glutamyl aminopeptidase [EC:3.4.11.7]
  K01254 LTA4H; leukotriene-A4 hydrolase [EC:3.3.2.6]
  K01256 pepN; aminopeptidase N [EC:3.4.11.2]
  K13721 APE2; aminopeptidase 2 [EC:3.4.11.-]
  K01306 TRHDE; pyroglutamyl-peptidase II [EC:3.4.19.6]
  K08776 NPEPPS; puromycin-sensitive aminopeptidase [EC:3.4.11.14]
  K01257 LNPEP; cystinyl aminopeptidase [EC:3.4.11.3]
  K01260 RNPEP; aminopeptidase B [EC:3.4.11.6]
  K09604 ARTS1; adipocyte-derived leucine aminopeptidase [EC:3.4.11.-]
  K13722 trf2_3; tricorn protease interacting factor F2/3 [EC:3.4.11.-]
  K09605 RNPEPL1; arginyl aminopeptidase-like 1 [EC:3.4.11.-]
  K13723 ERAP2; endoplasmic reticulum aminopeptidase 2 [EC:3.4.11.-]
  K13724 AQPEP; aminopeptidase Q [EC:3.4.11.-]
  K09606 C9ORF3; aminopeptidase O [EC:3.4.11.-]
  K13725 PFAM1; M1-family aminopeptidase [EC:3.4.11.-]
  K03128 TAF2; transcription initiation factor TFIID subunit 2
Family M2
  K01283 ACE, CD143; peptidyl-dipeptidase A [EC:3.4.15.1]
  K09708 ACE2, ACEH; angiotensin-converting enzyme 2 [EC:3.4.17.23]
Family M3
  K01392 THOP1; thimet oligopeptidase [EC:3.4.24.15]
  K01393 NLN; neurolysin [EC:3.4.24.16]
  K01405 PRD1; saccharolysin [EC:3.4.24.37]
  K01414 prlC; oligopeptidase A [EC:3.4.24.70]
  K01284 dcp; peptidyl-dipeptidase Dcp [EC:3.4.15.5]
  K01410 MIPEP; mitochondrial intermediate peptidase [EC:3.4.24.59]
  K13726 MEPB; metallopeptidase MepB [EC:3.4.24.-]
  K08602 pepF, pepB; oligoendopeptidase F [EC:3.4.24.-]
Family M4: thermolysin family
  K08603 npr; thermolysin [EC:3.4.24.27]
  K08604 hap, nprV; vibriolysin [EC:3.4.24.25]
  K01399 lasB; pseudolysin [EC:3.4.24.26]
  K08605 gelE; coccolysin [EC:3.4.24.30]
  K19351 mpl; zinc metalloproteinase [EC:3.4.24.-]
  K01401 aur; aureolysin [EC:3.4.24.29]
  K08777 nprB; neutral peptidase B [EC:3.4.24.-]
  K01400 nprE; bacillolysin [EC:3.4.24.28]
  K20273 zmpA; zinc metalloprotease ZmpA
  K20274 zmpB; zinc metalloprotease ZmpB
Family M5: mycolysin family
  K20744 npr; mycolysin [EC:3.4.24.31]
Family M6: immune inhibitor A family
  K09607 ina; immune inhibitor A [EC:3.4.24.-]
Family M7: snapalysin family
  K01416 snpA; snapalysin [EC:3.4.24.77]
Family M8: leishmanolysin family
  K01404 GP63; leishmanolysin [EC:3.4.24.36]
  K13539 LMLN; leishmanolysin-like peptidase [EC:3.4.24.-]
  K28136 CIROP, LMLN2; ciliated left-right organizer metallopeptidase [EC:3.4.24.-]
Family M9
  K01387 colA; microbial collagenase [EC:3.4.24.3]
Family M10
  K01388 MMP1; matrix metalloproteinase-1 (interstitial collagenase) [EC:3.4.24.7]
  K01398 MMP2; matrix metalloproteinase-2 (gelatinase A) [EC:3.4.24.24]
  K01394 MMP3; matrix metalloproteinase-3 (stromelysin 1, progelatinase) [EC:3.4.24.17]
  K01397 MMP7; matrix metalloproteinase-7 (matrilysin, uterine) [EC:3.4.24.23]
  K01402 MMP8; matrix metalloproteinase-8 (neutrophil collagenase) [EC:3.4.24.34]
  K01403 MMP9; matrix metalloproteinase-9 (gelatinase B) [EC:3.4.24.35]
  K01396 MMP10; matrix metalloproteinase-10 (stromelysin 2) [EC:3.4.24.22]
  K07993 MMP11; matrix metalloproteinase-11 (stromelysin 3) [EC:3.4.24.-]
  K01413 MMP12; matrix metalloproteinase-12 (macrophage elastase) [EC:3.4.24.65]
  K07994 MMP13; matrix metalloproteinase-13 (collagenase 3) [EC:3.4.24.-]
  K07763 MMP14; matrix metalloproteinase-14 (membrane-inserted) [EC:3.4.24.80]
  K07995 MMP15; matrix metalloproteinase-15 (membrane-inserted) [EC:3.4.24.-]
  K07996 MMP16; matrix metalloproteinase-16 (membrane-inserted) [EC:3.4.24.-]
  K07997 MMP17; matrix metalloproteinase-17 (membrane-inserted) [EC:3.4.24.-]
  K07998 MMP19, MMP18; matrix metalloproteinase-19 (RASI) [EC:3.4.24.-]
  K07999 MMP20; matrix metalloproteinase-20 (enamelysin) [EC:3.4.24.-]
  K08000 MMP21; matrix metalloproteinase-21 [EC:3.4.24.-]
  K08001 MMP23; matrix metalloproteinase-23 (CA-MMP) [EC:3.4.24.-]
  K08002 MMP24; matrix metalloproteinase-24 (membrane-inserted) [EC:3.4.24.-]
  K08003 MMP25; matrix metalloproteinase-25 (membrane-inserted) [EC:3.4.24.-]
  K08004 MMP26; matrix metalloproteinase-26 (matrilysin-2, endometase) [EC:3.4.24.-]
  K08005 MMP27; matrix metalloproteinase-27 [EC:3.4.24.-]
  K08006 MMP28; matrix metalloproteinase-28 (epilysin) [EC:3.4.24.-]
  K07761 5MMP; metalloendoproteinase 5-MMP [EC:3.4.24.-]
  K01406 prtC; serralysin [EC:3.4.24.40]
  K19957 HE; envelysin [EC:3.4.24.12]
  K19959 bftP; fragilysin [EC:3.4.24.74]
Family M12: astacin/adamalysin family
  K08076 E3.4.24.21; astacin [EC:3.4.24.21]
  K08778 ASTL; astacin-like metalloendopeptidase [EC:3.4.-.-]
  K01395 MEP1A; meprin A [EC:3.4.24.18]
  K08606 MEP1B; meprin B [EC:3.4.24.63]
  K18542 LCE; choriolysin L [EC:3.4.24.66]
  K18543 HCE; choriolysin H [EC:3.4.24.67]
  K05502 BMP1, TLD; bone morphogenetic protein 1 [EC:3.4.24.19]
  K13045 tld; tolloid [EC:3.4.24.-]
  K13046 tok; tolkin [EC:3.4.24.-]
  K09608 TLL1; tolloid-like protein 1 [EC:3.4.24.-]
  K13047 TLL2; tolloid-like protein 2 [EC:3.4.24.-]
  K20138 P40; flavastacin [EC:3.4.24.76]
  K20139 JG; jararhagin [EC:3.4.24.73]
  K20745 E3.4.24.49; bothropasin [EC:3.4.24.49]
  K20746 E3.4.24.42; atrolysin C [EC:3.4.24.42]
  K20747 E3.4.24.43; atroxase [EC:3.4.24.43]
  K21897 E3.4.24.52; trimerelysin I [EC:3.4.24.52]
  K20748 E3.4.24.58; russellysin [EC:3.4.24.58]
  K08607 ADAM1; disintegrin and metalloproteinase domain-containing protein 1 [EC:3.4.24.-]
  K06833 ADAM2; disintegrin and metalloproteinase domain-containing protein 2 [EC:3.4.24.-]
  K16071 ADAM7; disintegrin and metalloproteinase domain-containing protein 7 [EC:3.4.24.-]
  K06540 ADAM8, CD156a; disintegrin and metalloproteinase domain-containing protein 8 [EC:3.4.24.-]
  K06834 ADAM9; disintegrin and metalloproteinase domain-containing protein 9 [EC:3.4.24.-]
  K06704 ADAM10, CD156c; disintegrin and metalloproteinase domain-containing protein 10 [EC:3.4.24.81]
  K16067 ADAM11; disintegrin and metalloproteinase domain-containing protein 11 [EC:3.4.24.-]
  K06835 ADAM12; disintegrin and metalloproteinase domain-containing protein 12 [EC:3.4.24.-]
  K06836 ADAM15; disintegrin and metalloproteinase domain-containing protein 15 [EC:3.4.24.-]
  K06059 ADAM17, TACE, CD156b; disintegrin and metalloproteinase domain-containing protein 17 [EC:3.4.24.86]
  K16909 ADAM18; disintegrin and metalloproteinase domain-containing protein 18 [EC:3.4.24.-]
  K08608 ADAM19; disintegrin and metalloproteinase domain-containing protein 19 [EC:3.4.24.-]
  K08609 ADAM20; disintegrin and metalloproteinase domain-containing protein 20 [EC:3.4.24.-]
  K08610 ADAM21; disintegrin and metalloproteinase domain-containing protein 21 [EC:3.4.24.-]
  K16068 ADAM22; disintegrin and metalloproteinase domain-containing protein 22 [EC:3.4.24.-]
  K06837 ADAM23; disintegrin and metalloproteinase domain-containing protein 23 [EC:3.4.24.-]
  K08611 ADAM24; disintegrin and metalloproteinase domain-containing protein 24 [EC:3.4.24.-]
  K08612 ADAM25; disintegrin and metalloproteinase domain-containing protein 25 [EC:3.4.24.-]
  K08613 ADAM26; disintegrin and metalloproteinase domain-containing protein 26 [EC:3.4.24.-]
  K08614 ADAM28; disintegrin and metalloproteinase domain-containing protein 28 [EC:3.4.24.-]
  K16069 ADAM29; disintegrin and metalloproteinase domain-containing protein 29 [EC:3.4.24.-]
  K08615 ADAM30; disintegrin and metalloproteinase domain-containing protein 30 [EC:3.4.24.-]
  K16070 ADAM32; disintegrin and metalloproteinase domain-containing protein 32 [EC:3.4.24.-]
  K08616 ADAM33; disintegrin and metalloproteinase domain-containing protein 33 [EC:3.4.24.-]
  K08617 ADAMTS1; a disintegrin and metalloproteinase with thrombospondin motifs 1 [EC:3.4.24.-]
  K08618 ADAMTS2; a disintegrin and metalloproteinase with thrombospondin motifs 2 [EC:3.4.24.14]
  K08619 ADAMTS3; a disintegrin and metalloproteinase with thrombospondin motifs 3 [EC:3.4.24.-]
  K07764 ADAMTS4; a disintegrin and metalloproteinase with thrombospondin motifs 4 [EC:3.4.24.82]
  K08620 ADAMTS5; a disintegrin and metalloproteinase with thrombospondin motifs 5 [EC:3.4.24.-]
  K08621 ADAMTS6; a disintegrin and metalloproteinase with thrombospondin motifs 6 [EC:3.4.24.-]
  K08622 ADAMTS7; a disintegrin and metalloproteinase with thrombospondin motifs 7 [EC:3.4.24.-]
  K08623 ADAMTS8; a disintegrin and metalloproteinase with thrombospondin motifs 8 [EC:3.4.24.-]
  K08624 ADAMTS9; a disintegrin and metalloproteinase with thrombospondin motifs 9 [EC:3.4.24.-]
  K08625 ADAMTS10; a disintegrin and metalloproteinase with thrombospondin motifs 10 [EC:3.4.24.-]
  K08626 ADAMTS12; a disintegrin and metalloproteinase with thrombospondin motifs 12 [EC:3.4.24.-]
  K08627 ADAMTS13; a disintegrin and metalloproteinase with thrombospondin motifs 13 [EC:3.4.24.87]
  K08628 ADAMTS14; a disintegrin and metalloproteinase with thrombospondin motifs 14 [EC:3.4.24.-]
  K08629 ADAMTS15; a disintegrin and metalloproteinase with thrombospondin motifs 15 [EC:3.4.24.-]
  K08630 ADAMTS16; a disintegrin and metalloproteinase with thrombospondin motifs 16 [EC:3.4.24.-]
  K08631 ADAMTS17; a disintegrin and metalloproteinase with thrombospondin motifs 17 [EC:3.4.24.-]
  K08632 ADAMTS18; a disintegrin and metalloproteinase with thrombospondin motifs 18 [EC:3.4.24.-]
  K08633 ADAMTS19; a disintegrin and metalloproteinase with thrombospondin motifs 19 [EC:3.4.24.-]
  K09609 ADAMTS20; a disintegrin and metalloproteinase with thrombospondin motifs 20 [EC:3.4.24.-]
  K08634 ADAMDEC1; ADAM-like, decysin 1 [EC:3.4.24.-]
  K29072 SEMP1; seminal metalloprotease 1 [EC:3.4.24.-]
Family M13: neprilysin family
  K01389 MME, CD10; neprilysin [EC:3.4.24.11]
  K08635 MMEL1, NEP; neprilysin [EC:3.4.24.11]
  K01415 ECE; endothelin-converting enzyme [EC:3.4.24.71]
  K07386 pepO; putative endopeptidase [EC:3.4.24.-]
  K09610 ECEL1; endothelin-converting enzyme-like 1 [EC:3.4.24.-]
  K06577 KEL, CD238; Kell blood group glycoprotein [EC:3.4.24.-]
  K08636 PHEX; phosphate-regulating neutral endopeptidase [EC:3.4.24.-]
Family M14: carboxypeptidase A family
  K08779 CPA1; carboxypeptidase A1 [EC:3.4.17.1]
  K08780 CPA3; carboxypeptidase A3 [EC:3.4.17.1]
  K08781 CPA5; carboxypeptidase A5 [EC:3.4.17.1]
  K08782 CPA6; carboxypeptidase A6 [EC:3.4.17.1]
  K01298 CPA2; carboxypeptidase A2 [EC:3.4.17.15]
  K08637 CPA4; carboxypeptidase A4 [EC:3.4.17.-]
  K01290 CPAN; carboxypeptidase A, invertebrate [EC:3.4.17.-]
  K01291 CPB1; carboxypeptidase B [EC:3.4.17.2]
  K01300 CPB2; carboxypeptidase B2 [EC:3.4.17.20]
  K08783 ECM14; extracellular matrix protein 14 [EC:3.4.17.-]
  K07752 CPD; carboxypeptidase D [EC:3.4.17.22]
  K01294 CPE; carboxypeptidase E [EC:3.4.17.10]
  K01296 CPM; carboxypeptidase M [EC:3.4.17.12]
  K01292 CPN1; carboxypeptidase N catalytic subunit [EC:3.4.17.3]
  K13023 CPN2; carboxypeptidase N regulatory subunit
  K23009 CPO; carboxypeptidase O [EC:3.4.17.-]
  K05996 cpt; carboxypeptidase T [EC:3.4.17.18]
  K08638 CPXM1; carboxypeptidase X1 [EC:3.4.17.-]
  K08639 CPXM2; carboxypeptidase X2
  K13022 CPZ; carboxypeptidase Z [EC:3.4.17.-]
  K23435 AGTPBP1, CCP1; cytosolic carboxypeptidase protein 1 [EC:3.4.17.24]
  K23436 AGBL1, CCP4; cytosolic carboxypeptidase protein 4 [EC:3.4.17.24]
  K23437 AGBL2_3, CCP2_3; cytosolic carboxypeptidase protein 2/3 [EC:3.4.17.-]
  K23438 AGBL5, CCP5; cytosolic carboxypeptidase protein 5 [EC:3.4.17.24]
  K23439 AGBL4, CCP6; cytosolic carboxypeptidase protein 6 [EC:3.4.17.24]
  K01308 yqgT; g-D-glutamyl-meso-diaminopimelate peptidase [EC:3.4.19.11]
Family M15: zinc D-Ala-D-Ala carboxypeptidase family
  K08640 E3.4.17.14; zinc D-Ala-D-Ala carboxypeptidase [EC:3.4.17.14]
  K07260 vanY; zinc D-Ala-D-Ala carboxypeptidase [EC:3.4.17.14]
  K08641 vanX; zinc D-Ala-D-Ala dipeptidase [EC:3.4.13.22]
  K18866 vanXY; zinc D-Ala-D-Ala dipeptidase/carboxypeptidase [EC:3.4.13.22 3.4.17.14]
  K17733 cwlK; peptidoglycan LD-endopeptidase CwlK [EC:3.4.-.-]
Family M16: pitrilysin family
  K01407 ptrA; protease III [EC:3.4.24.55]
  K01408 IDE, ide; insulysin [EC:3.4.24.56]
  K01411 NRD1; nardilysin [EC:3.4.24.61]
  K25894 SPP; stromal processing peptidase, chloroplastic [EC:3.4.24.-]
  K01422 AXL1; protease AXL1 [EC:3.4.24.-]
  K06972 PITRM1, PreP, CYM1; presequence protease [EC:3.4.24.-]
  K01412 PMPCA, MAS2; mitochondrial-processing peptidase subunit alpha [EC:3.4.24.64]
  K17732 PMPCB, MAS1; mitochondrial-processing peptidase subunit beta [EC:3.4.24.64]
  K00414 QCR1, UQCRC1; ubiquinol-cytochrome c reductase core subunit 1
  K00415 QCR2, UQCRC2; ubiquinol-cytochrome c reductase core subunit 2
  K07263 pqqL; zinc protease [EC:3.4.24.-]
  K27617 albF; putative zinc protease AlbF
Family M17: leucyl aminopeptidase family
  K11142 LAP3; cytosol aminopeptidase [EC:3.4.11.1 3.4.11.5]
  K01255 CARP, pepA; leucyl aminopeptidase [EC:3.4.11.1]
  K07751 pepB; PepB aminopeptidase [EC:3.4.11.23]
  K09611 NPEPL1; probable aminopeptidase NPEPL1 [EC:3.4.11.-]
Family M18
  K01268 LAP4; aminopeptidase I [EC:3.4.11.22]
  K01267 DNPEP; aspartyl aminopeptidase [EC:3.4.11.21]
Family M19: membrane dipeptidase family
  K01273 DPEP; membrane dipeptidase [EC:3.4.13.19]
Family M20
  K01295 cpg; glutamate carboxypeptidase [EC:3.4.17.11]
  K01293 E3.4.17.4; Gly-Xaa carboxypeptidase [EC:3.4.17.4]
  K01274 pepV; beta-Ala-Xaa dipeptidase [EC:3.4.13.-]
  K01439 dapE; succinyl-diaminopimelate desuccinylase [EC:3.5.1.18]
  K13049 PM20D1; carboxypeptidase PM20D1 [EC:3.4.17.-]
  K14677 ACY1; aminoacylase [EC:3.5.1.14]
  K14262 DUG2; di- and tripeptidase [EC:3.4.-.-]
  K01258 pepT; tripeptide aminopeptidase [EC:3.4.11.4]
  K01270 pepD; dipeptidase D [EC:3.4.13.-]
  K13048 cps; carboxypeptidase Ss1 [EC:3.4.17.-]
  K01436 yhaA; amidohydrolase [EC:3.5.1.-]
  K21613 scmP; N-acetylcysteine deacetylase [EC:3.5.1.-]
  K01451 hipO; hippurate hydrolase [EC:3.5.1.32]
  K12940 abgA; aminobenzoyl-glutamate utilization protein A
  K12941 abgB; aminobenzoyl-glutamate utilization protein B
  K25379 iaaH; indole-3-acetyl-L-aspartate hydrolase [EC:3.5.1.134]
  K26141 PM20D2; Xaa-Arg dipeptidase [EC:3.4.13.4]
  K14664 ILR1; IAA-amino acid hydrolase [EC:3.5.1.-]
  K21604 IAR3, ILL6; jasmonoyl-L-amino acid hydrolase [EC:3.5.1.127]
  K14665 amhX; amidohydrolase [EC:3.5.1.-]
  K05823 dapL; N-acetyldiaminopimelate deacetylase [EC:3.5.1.47]
  K08660 CNDP2; cytosolic nonspecific dipeptidase [EC:3.4.13.18]
  K05604 CNDP1; beta-Ala-His dipeptidase [EC:3.4.13.20]
  K15428 DUG1; Cys-Gly metallodipeptidase DUG1 [EC:3.4.13.-]
  K02083 allC; allantoate deiminase [EC:3.5.3.9]
  K23980 tpdA; cysteinylglycine-S-conjugate dipeptidase [EC:3.4.13.23]
Family M23
  K20749 E3.4.24.32; beta-lytic metalloendopeptidase [EC:3.4.24.32]
  K08642 lasA; LasA protease [EC:3.4.24.-]
  K21472 lytH; peptidoglycan LD-endopeptidase LytH [EC:3.4.-.-]
  K19304 mepM; murein DD-endopeptidase [EC:3.4.24.-]
  K08259 lytM; lysostaphin [EC:3.4.24.75]
Family M24
  K01265 map; methionyl aminopeptidase [EC:3.4.11.18]
